Pathway figure: Regulation of transcripts, proteins and metabolites of the polyamine biosynthetic pathway following cyclohexylamine inhibition
Paper: Plasmodium falciparum spermidine synthase inhibition results in unique perturbation-specific effects observed on transcript, protein and metabolite levels. John VW Becker, et al. BMC Genomics. 2010;11:235-235. PMC2867828, F3

Caption: Regulation of transcripts, proteins and metabolites of the polyamine biosynthetic pathway following cyclohexylamine inhibition. The relative expression (to untreated control samples) of each transcript and its encoding protein is indicated at each time point sampled. Increased/decreased levels of selected metabolites are indicated. Additionally, regulation of transcripts in purine metabolism and various methyltransferases are indicated.
